Staphylococcus aureus N315 (BioModels MODEL2007150001): Benzoxazinoid biosynthesis
Organism: Staphylococcus aureus
5 reactions and 2 genes.
The model assigns no subsystems; reactions are grouped by the KEGG pathway of their KEGG reaction, so a group may be only a fragment of its pathway.

reaction | equation | compartment | EC | gene rule | PMID
R02340: (1S,2R)-1-C-(indol-3-yl)glycerol 3-phosphate | Indoleglycerol phosphate ⇌ Indole + D-Glyceraldehyde 3-phosphate | cytosol | 4.1.2.8, 4.2.1.20 | SA1204 or SA1205 | -
R07403: rxn05113 | Indole + NADPH + H+ + Oxygen ⇌ Indolin-2-one + NADP+ + H2O | cytosol | 1.14.14.153 | - | -
R07421: rxn05130 | Indolin-2-one + NADPH + H+ + Oxygen ⇌ 3-Hydroxyindolin-2-one + NADP+ + H2O | cytosol | 1.14.14.157 | - | -
R07422: rxn05131 | 3-Hydroxyindolin-2-one + NADPH + H+ + Oxygen ⇌ HBOA + NADP+ + H2O | cytosol | 1.14.14.109 | - | -
R07423: rxn05132 | HBOA + NADPH + H+ + Oxygen ⇌ DIBOA + NADP+ + H2O | cytosol | 1.14.14.110 | - | -

Genes: SA1204, SA1205